BTBD3 (Homo sapiens): relations recorded in Comparative Toxicogenomics Database
This database curates links between chemicals and genes. Its gene-to-gene pairs are inferred by rule, often only because both genes are linked to the same chemical, so the cited papers may not show a direct effect.

BTBD3 has its state changed by AQP7 [PMID 11972053, 32406909]; AQP9 [PMID 11972053, 19341753, 32406909]; AS3MT [PMID 28537708, 32406909]; CTSL [PMID 23968587, 32406909]; GSTO1 [PMID 16930657, 32406909]; PNP [PMID 12928150, 19248796, 32406909]; SLCO1B1 [PMID 16479312, 32406909].
BTBD3 is affected by 17beta-estradiol [PMID 14699072, 20660070]; Arsenic [PMID 21291286]; Arsenic Trioxide [PMID 15725085]; CGP 52608 [PMID 28238834]; N(alpha)-methyl-L-tryptophan [PMID 31054353]; Resveratrol [PMID 23557933]; acrolein [PMID 32699268, 32845096]; aflatoxin B1 [PMID 27153756]; alpha-pinene [PMID 32699268]; aristolochic acid A [PMID 33212167]; arsenite(3-) [PMID 32406909]; benzo[a]pyrene [PMID 27901495, 30157460]; benzo[e]pyrene [PMID 30157460]; bicalutamide [PMID 16631469]; copper(II) sulfate [PMID 19549813]; cyclosporin A [PMID 25562108]; gallic acid [PMID 34408198]; irinotecan [PMID 18927307]; isotretinoin [PMID 20436886]; levonorgestrel [PMID 19074003]; methapyrilene [PMID 30157460]; nickel sulfate [PMID 22714537]; ozone [PMID 32699268, 32845096]; progesterone [PMID 20660070]; sodium arsenite [PMID 22714537].
BTBD3 is affected by temozolomide [PMID 31758290]; testosterone undecanoate [PMID 19074003]; urethane [PMID 28818685]; valproic acid [PMID 17963808, 23179753, 25979313, 29154799]; volatile organic compound [PMID 32699268].
BTBD3 is in a complex with G3BP1; RORA.